octadecadienoate (Homo sapiens): relations recorded in Recon X
These relations were computed from reaction records, so a cited paper may support only one of the underlying steps.

octadecadienoate reacts with holo-[acyl-carrier protein] [PMID 9159116].